Cross-talks between seven primary regulatory pathways of RDNI for inflammation
Assessing the Anti-inflammatory Mechanism of Reduning Injection by Network Pharmacology. Fuda Xie, et al. Biomed Res Int. 2020;2020:6134098. PMC7758122, Figure 4

Cross-talks between seven primary regulatory pathways of RDNI for inflammation. Gray edge represents that the pathway in front of the arrow is regulated by the upstream pathway. The connection between two pathways is marked on the edge. The feedback regulations are marked as dashed lines.

Text mining of the figure suggests these Homo sapiens genes: RYR2, IL16, PTGS2
